zinc(II) dipicolylamine
organism not stated, Comparative Toxicogenomics Database, MeSH C509592

Zinc(II) dipicolylamine analog results in decreased activity of protein:
- CXCR4 (PMID 16722661)

Interactions in context:
- zinc(II) dipicolylamine analog inhibits the reaction [CXCL12 protein binds to and results in increased activity of CXCR4 protein] (PMID 16722661)
